SynGO synapse annotation of CDKL5
Organism: Homo sapiens
Type: Gene Ontology causal activity model
Rationale: Figure 2 and Supplementary Fig. S3 CDKL5 knockdown alters spine morphology and excitatory synaptic activity. Literal: "Knockdown neurons showed a significant increase in protrusion density (Fig. 2a-i), and the dendritic protrusions were significantly thinner when compared with controls and showed a filopodia-like morphology (Fig. 2a-i). Notably, some of these thin filopodia-like spines were particularly branched and exhibited an aberrant morphology (middle and bottom panel in the top right of Fig. 2b). Furthermore, the percentage of filopodia-like spines and thin-headed spines increased, whereas the percentage of stubby and mushroom-shaped spines decreased (Fig. 2h,i). We obtained similar results forneurons infected at DIV10 and analysed at DIV15 (data not shown). Conversely, we did not score any significant alteration in dendritic arborization (data not shown). These results indicate that CDKL5 is required for ensuring a correct number of well-shaped spines." "The morphological alterations reported in CDKL5-silenced neurons were associated with a reduction in the number of excitatory synapses and synaptophysin puncta in these neurons (Fig. 2j-s)," "Consistent with the reduced excitatory synapse density, CDKL5 knockdown caused a significant decrease of mEPSCs (Fig. 2t y) but had no significant effect on inhibitory synapse density and accordingly we did not detect any significant changes in miniature inhibitory postsynaptic currents (Supplementary Fig. S3). These results indicate that CDKL5 is necessary for correct dendritic spine structure and synapse activity. Figure 3 CDKL5 knockdown impairs spine structure and excitatory synapse density in vivo. Literal: "Next, we sought to confirm the significance of our findings in vivo by electroporating embryonic day (E)13.5 embryos in utero with a plasmid containing cassettes for independent expression of sh-CDKL5#1 and EGFP. Interestingly, at E18.5, CDKL5-downregulated neurons showed a delay in radial migration. On the contrary, at P11 their relative location within the cerebral cortex was comparable to that of controls, thus indicating a transient delay in the definitive neuronal positioning (Fig. 3a,b and data not shown). Imaging of the GFP-labelled dendritic protrusions at P11, a crucial period of synaptogenesis, showed numerous protrusions with a large fraction having a well-defined head structure, characteristic of mature spines. In agreement with the in vitro studies, sh-CDKL5#1-knockdown cortical pyramidal neurons showed a robust increase in the protrusion density with significantly longer and dysmorphic dendritic protrusions (Fig. 3c-h). Next, we examined whether CDKL5 deficit might affect the number of functional excitatory synapses also in vivo. The density of VGLUT1 puncta identifying excitatory presynaptic buttons was significantly lower in sh-CDKL5#1 than in sh-control pyramidal neurons (Fig. 3e,f,i), confirming that CDKL5 is crucial for dendritic spine morphogenesis and synaptic contact maintenance in vivo." Figure 6 CDKL5-dependent phosphorylation of NGL-1 is necessary for NGL-1 PSD95 binding and correct spine morphogenesis. Literal: "Remarkably, we observed a robust reduction in the level of the NGL-1 PSD95 interaction in CDKL5-knockdown neurons (Fig. 6a). These results indicate that CDKL5 functions in promoting and/or maintaining the NGL-1-PSD95 protein association. NGL-1 phosphorylated residue Ser 631 is very close to the terminal PDZ-binding domain and therefore located at a convenient site for regulating NGL-1-PSD95 interaction. To investigate this, we transfected cells with either NGL-1 or its S631A phospho-mutant in combination with GFP-PSD95, immunoprecipitated the lysates for Myc NGL-1 and measured the amount of associated PSD95. Indeed, the phospho-mutant showed a reduced level of association with PSD95 (Fig. 6a). Next, we examined the ability of the mutant to promote synaptogenesis in hippocampal neurons. Notably, dendritic protrusions were reduced in numbers and showed a significantly elongated morphology (Fig. 6b,c). These alterations are both qualitatively and quantitatively similar to the phenotype observed in CDKL5-downregulated neurons. Therefore, it is plausible that the NGL-1S631A mutant acts through a dominant-negative effect on endogenous NGL-1 and its ability to associate with PSD95. To further strengthen this assumption, the phospho-mimetic NGL-1 mutant S631E was challenged in similar experiments. In particular, this mutant associated better with PSD95 although it was not able to significantly increase spine formation on overexpression (Fig. 6b,c). Despite that, when expressed in CDKL5-knockdown neurons, the mutant was able to restore nearly the correct length and morphology of dendritic spines, but not their numbers (Fig. 6f,g)." 8/11/2017 Pim - CDKL5 is a kinase that reglates NGL-1 PSD95 interactiono via phosphorylation and thereby regulates the morphology of the synapse.. Experimental description: Human CDKL5 cDNA was used: Literal from M&M: "Plasmids and constructs. pEGFP-hCDKL5, pEGFP hCDKL51N, pEGFP-hCDKL51525, pEGFP-hCDKL51781, pEGFP-hCDKL51832, pEGFP-hCDKL5 832-1030 and pEGFP-hCDKL5K42R were described previously." Rat hippocampal cultures were used for the in vitro experiments. Literal from M&M: "Primary hippocampal and cortical cultures. Primary neuronal cultures were prepared as described previously (Ricciardi et al. 2009, Hum. Mol. Genet. 18, 4590-4602)." Mouse brain were used for in utero electroporation Literal from Legend Figure 3: "Representative confocal images of coronal slices of P11 mouse brains transfected with sh-control or sh-CDKL5#1 by in utero electroporation at E13.5."
Gene products: CDKL5

Annotated activities:
1. activity of CDKL5 [RNAi, cell-based assay, confocal microscopy, direct assay, electrophysiology assay, immunodetection assay, over expression analysis: PMID 22922712]
   part of: regulation of postsynapse organization (occurs in glutamatergic synapse (part of hippocampal formation)) [PMID 22922712]
2. activity of CDKL5 [RNAi, cell-based assay, confocal microscopy, direct assay, electrophysiology assay, immunodetection assay, over expression analysis: PMID 22922712]
   part of: regulation of postsynapse organization (occurs in glutamatergic synapse (part of cerebral cortex)) [PMID 22922712]